MNXR157502: reaction in the MetaNetX namespace

Reaction: 1000 1-acyl-sn-glycerol 3-phosphate (MNXM1092527) + 958 acyl carrier protein = 41 Beta hydroxy dodecanoic acid (MNXM1092603) + 15 Decanoyl acyl carrier protein (MNXM1092835) + 48 Dodecanoyl-[acp] (MNXM1092908) + 17 Heptadecanoyl-ACP (MNXM1093150) + 16 Heptadecenoyl-ACP (MNXM1093153) + 192 Hexadecenoyl-ACP (MNXM1093162) + 8 Octanoyl acyl carrier protein (MNXM1093477) + 375 Octadecenoyl-ACP (MNXM1093482) + 3 Pentadecanoyl-ACP (MNXM1093930) + 3 Tetradecanoyl-ACP (MNXM1094278) + 1000 sn-glycerol 3-phosphate (MNXM66) + 281 Hexanoyl acyl carrier protein (MNXM742037)
Not balanced or not checked.
Compounds:
- 1-acyl-sn-glycerol 3-phosphate (MNXM1092527; biggM:aglp)
- acyl carrier protein (named as in the source reaction)
- Beta hydroxy dodecanoic acid (MNXM1092603; biggM:bhdodec)
- Decanoyl acyl carrier protein (MNXM1092835; biggM:decacp)
- Dodecanoyl-[acp] (MNXM1092908; biggM:dodecacp)
- Heptadecanoyl-ACP (MNXM1093150; biggM:hepacp)
- Heptadecenoyl-ACP (MNXM1093153; biggM:hepeacp)
- Hexadecenoyl-ACP (MNXM1093162; biggM:hexeacp)
- Octanoyl acyl carrier protein (MNXM1093477; biggM:octacp)
- Octadecenoyl-ACP (MNXM1093482; biggM:octeacp)
- Pentadecanoyl-ACP (MNXM1093930; biggM:penacp)
- Tetradecanoyl-ACP (MNXM1094278; biggM:tetacp)
- sn-glycerol 3-phosphate (MNXM66; chebi:57597), C3H7O6P, charge -2, SMILES O=P([O-])([O-])OC[C@H](O)CO
- Hexanoyl acyl carrier protein (MNXM742037; biggM:hexacp), C17H31N2O8PS*, charge -1, SMILES [*]OP(=O)([O-])OCC(C)(C)C(O)C(=O)NCCC(=O)NCCSC(=O)CCCCC

The same reaction in each source database:
- BiGG G3POACTF: 0.958 Acyl carrier protein + 1-acyl-sn-glycerol 3-phosphate = Glycerol 3-phosphate + 0.015 Decanoyl acyl carrier protein + 0.281 Hexanoyl acyl carrier protein + 0.008 Octanoyl acyl carrier protein + 0.048 Dodecanoyl-[acp] + 0.003 Tetradecanoyl-ACP + 0.003 Pentadecanoyl-ACP + 0.192 Hexadecenoyl-ACP + 0.017 Heptadecanoyl-ACP + 0.016 Heptadecenoyl-ACP + 0.375 Octadecenoyl-ACP + 0.041 Beta hydroxy dodecanoic acid
